EC 3.5.1.98: histone deacetylase (BRENDA) (part 4 of 9)
Reaction: hydrolysis of an N6-acetyl-lysine residue of a histone to yield a deacetylated histone

Weerasinghe, S.V.; Estiu, G.; Wiest, O.; Pflum, M.K. Residues in the 11 A channel of histone deacetylase 1 promote catalytic activity: implications for designing isoform-selective histone deacetylase inhibitors (2008), J. Med. Chem., 51, 5542-5551.
Organisms: Homo sapiens
Protein: HDAC1 (Q13547)
Natural substrates and products: histone deacetylase proteins catalyze the removal of acetyl groups from acetylated lysines on histone substrates
Substrates and products: Fluor de Lys HDAC substrate + H2O -> ?; Fluor de Lys HDAC substrate, commercially available kit
Inhibitors (-): MS-275; suberoylanilide hydroxamic acid (SAHA, vorinostat); trichostatin A (TSA)
KM: 0.066 mM for Fluor de Lys HDAC substrate (mutant F150A); 0.088 mM for Fluor de Lys HDAC substrate (wild type)
Source tissue: JURKAT cell
Variants: D99A (mutated channel residue, 25% deacetylase activity); E98A (mutated channel residue, 120% deacetylase activity); F150A (mutated channel residue, 12% deacetylase activity); F205A (mutated channel residue, 20% deacetylase activity); G149A (mutated channel residue, 10% deacetylase activity); H141A (mutated channel residue, 20% deacetylase activity); H28A (mutated channel residue, 20% deacetylase activity); L271A (mutated channel residue, 12% deacetylase activity); P29A (mutated channel residue, 18% deacetylase activity); Y204A (mutated channel residue, 40% deacetylase activity)
Temperature optimum: 37 °C (activity assay)
Cloning: HDAC1 mutants are cloned into pBJ5HDAC1-F
Application: medicine (because of their fundamental role in gene expression, histone deacetylase proteins are promising targets for cancer treatment)
Names used: histone deacetylase 1

Patel, V.; Mazitschek, R.; Coleman, B.; Nguyen, C.; Urgaonkar, S.; Cortese, J.; Barker, R.H.; Greenberg, E.; Tang, W.; Bradner, J.E.; Schreiber, S.L.; Duraisingh, M.T.; Wirth, D.F.; Clardy, J. Identification and characterization of small molecule inhibitors of a class I histone deacetylase from Plasmodium falciparum (2009), J. Med. Chem., 52, 2185-2187.
Organisms: Plasmodium falciparum
Protein: PF3D7_0925700 (Q7K6A1)
Substrates and products: Ac-Leu-Gly-Lys(Ac)-7-amido-4-methylcoumarin + H2O -> Ac-Leu-Gly-Lys-7-amido-4-methylcoumarin + acetate
Metals and ions: Zn2+
Inhibitors (-): 6-[(2E)-2-[(2-bromo-4-hydroxy-5-methoxyphenyl)methylidene]hydrazino]-N-hydroxy-6-oxohexanamide; 6-[(2E)-2-[(2-bromo-4-hydroxyphenyl)methylidene]hydrazino]-N-hydroxy-6-oxohexanamide; 6-[(2E)-2-[(2-bromo-5-hydroxyphenyl)methylidene]hydrazino]-N-hydroxy-6-oxohexanamide; 7-[(2E)-2-[(2-bromo-4-hydroxy-5-methoxyphenyl)methylidene]hydrazino]-N-hydroxy-7-oxoheptanamide; 7-[(2E)-2-[(2-bromo-5-hydroxyphenyl)methylidene]hydrazino]-N-hydroxy-7-oxoheptanamide; 7-[(2E)-2-[(2-bromo-5-methoxyphenyl)methylidene]hydrazino]-N-hydroxy-7-oxoheptanamide; 7-[(2E)-2-[(2-bromophenyl)methylidene]hydrazino]-N-hydroxy-7-oxoheptanamide; 7-[(2E)-2-[(2-bromopyridin-3-yl)methylidene]hydrazino]-N-hydroxy-7-oxoheptanamide; 7-[(2E)-2-[(2-chlorophenyl)methylidene]hydrazino]-N-hydroxy-7-oxoheptanamide; 7-[(2E)-2-[(6-bromo-1,3-benzodioxol-5-yl)methylidene]hydrazino]-N-hydroxy-7-oxoheptanamide; 7-[(2E)-2-[[4-(dimethylamino)-2-hydroxyphenyl]methylidene]hydrazino]-N-hydroxy-7-oxoheptanamide; 8-[(2E)-2-[(2,5-dihydroxyphenyl)methylidene]hydrazino]-N-hydroxy-8-oxooctanamide; apicidin; LBH-589; MS-275; N-hydroxy-7-[(2E)-2-[(2-hydroxynaphthalen-1-yl)methylidene]hydrazino]-7-oxoheptanamide; N-hydroxy-7-[(2E)-2-[(3-hydroxyphenyl)methylidene]hydrazino]-7-oxoheptanamide; N-hydroxy-7-[(2E)-2-[[4-(1H-imidazol-1-yl)phenyl]methylidene]hydrazino]-7-oxoheptanamide; N-hydroxy-8-oxo-8-[(2E)-2-[(2,4,6-trihydroxyphenyl)methylidene]hydrazino]octanamide; splitomicin; suberoylanilide hydroxamic acid (SAHA); trichostatin A (TSA); [4-[(E)-[[6-(hydroxyamino)-6-oxohexanoyl]hydrazono]methyl]phenyl]boronic acid
IC50: 0.0000006 mM for trichostatin A; 0.000001 mM for apicidin; 0.0000018 mM for LBH-589; 0.000015 mM for N-hydroxy-7-[(2E)-2-[[4-(1H-imidazol-1-yl)phenyl]methylidene]hydrazino]-7-oxoheptanamide; 0.00002 mM for 7-[(2E)-2-[(6-bromo-1,3-benzodioxol-5-yl)methylidene]hydrazino]-N-hydroxy-7-oxoheptanamide; 0.000022 mM for 7-[(2E)-2-[(2-bromo-5-methoxyphenyl)methylidene]hydrazino]-N-hydroxy-7-oxoheptanamide; 0.000036 mM for 7-[(2E)-2-[(2-bromopyridin-3-yl)methylidene]hydrazino]-N-hydroxy-7-oxoheptanamide; 0.000037 mM for 7-[(2E)-2-[(2-bromophenyl)methylidene]hydrazino]-N-hydroxy-7-oxoheptanamide; 0.000037 mM for 7-[(2E)-2-[[4-(dimethylamino)-2-hydroxyphenyl]methylidene]hydrazino]-N-hydroxy-7-oxoheptanamide; 0.000041 mM for N-hydroxy-7-[(2E)-2-[(2-hydroxynaphthalen-1-yl)methylidene]hydrazino]-7-oxoheptanamide; 0.000043 mM for N-hydroxy-8-oxo-8-[(2E)-2-[(2,4,6-trihydroxyphenyl)methylidene]hydrazino]octanamide; 0.000045 mM for [4-[(E)-[[6-(hydroxyamino)-6-oxohexanoyl]hydrazono]methyl]phenyl]boronic acid; 0.000049 mM for 7-[(2E)-2-[(2-bromo-5-hydroxyphenyl)methylidene]hydrazino]-N-hydroxy-7-oxoheptanamide; 0.000059 mM for suberoylanilide hydroxamic acid; 0.000059 mM for N-hydroxy-7-[(2E)-2-[(3-hydroxyphenyl)methylidene]hydrazino]-7-oxoheptanamide; 0.000059 mM for 6-[(2E)-2-[(2-bromo-4-hydroxy-5-methoxyphenyl)methylidene]hydrazino]-N-hydroxy-6-oxohexanamide; 0.000059 mM for 7-[(2E)-2-[(2-bromo-4-hydroxy-5-methoxyphenyl)methylidene]hydrazino]-N-hydroxy-7-oxoheptanamide; 0.000089 mM for 6-[(2E)-2-[(2-bromo-5-hydroxyphenyl)methylidene]hydrazino]-N-hydroxy-6-oxohexanamide; 0.00009 mM for 7-[(2E)-2-[(2-chlorophenyl)methylidene]hydrazino]-N-hydroxy-7-oxoheptanamide; 0.000106 mM for 6-[(2E)-2-[(2-bromo-4-hydroxyphenyl)methylidene]hydrazino]-N-hydroxy-6-oxohexanamide; 0.00011 mM for 8-[(2E)-2-[(2,5-dihydroxyphenyl)methylidene]hydrazino]-N-hydroxy-8-oxooctanamide; 0.00094 mM for MS-275; 0.01 mM for splitomicin (larger than 0.01)
KM: 0.03 mM for Ac-Leu-Gly-Lys(Ac)-7-amido-4-methylcoumarin (apparent KM)
kcat: 0.19 s-1 for Ac-Leu-Gly-Lys(Ac)-7-amido-4-methylcoumarin
Localisation: nucleus
Source tissue: gametocyte (expressed in gametocytes and mature blood stages of the malaria parasite life cycle)
Molecular weight: 51000 Da
Cloning: into the pAc5.1 expression vector for expression in S2 insect cells
Purification: using an engineered HPC4 epitope tag at the C-terminus
Names used: class I histone deacetylase; pfHDAC-1

Wallace, D.M.; Cotter, T.G. Histone deacetylase activity in conjunction with E2F-1 and p53 regulates Apaf-1 expression in 661W cells and the retina (2009), J. Neurosci. Res., 87, 887-905.
Organisms: Mus musculus
Inhibitors (-): sodium butyrate; trichostatin A (TSA)
Source tissue: 661W cell; retina
Names used: HDAC; histone deacetylase

Wang, J.C.; Chen, C.; Dumlao, T.; Naik, S.; Chang, T.; Xiao, Y.Y.; Sominsky, I.; Burton, J. Enhanced histone deacetylase enzyme activity in primary myelofibrosis (2008), Leuk. Lymphoma, 49, 2321-2327.
Organisms: Homo sapiens
Inhibitors (-): FK228; suberoylanilide hydroxamic acid (SAHA); trichostatin A (TSA); Valproic acid
Source tissue: culture condition:CD34+ cell
Application: medicine (histone deacetylase activities are elevated in patients with primary myelofibrosis)
Names used: HDAC; histone deacetylase

Duong, V.; Bret, C.; Altucci, L.; Mai, A.; Duraffourd, C.; Loubersac, J.; Harmand, P.O.; Bonnet, S.; Valente, S.; Maudelonde, T.; Cavailles, V.; Boulle, N. Specific activity of class II histone deacetylases in human breast cancer cells (2008), Mol. Cancer Res., 6, 1908-1919.
Organisms: Homo sapiens
Protein: HDAC4 (P56524), HDAC1 (Q13547), HDAC2 (Q92769), HDAC8 (Q9BY41)
Inhibitors (-): MC1568 (specificity for class II HDACs; specificity for class II HDACs; specificity for class II HDACs; specificity for class II HDACs; specificity for class II HDACs); MC1575 (specificity for class II HDACs; specificity for class II HDACs; specificity for class II HDACs; specificity for class II HDACs; specificity for class II HDACs); suberoylanilide hydroxamic acid (SAHA; SAHA; SAHA; SAHA; SAHA); trichostatin A (TSA; TSA; TSA; TSA; TSA)
Localisation: cytoplasm (depending on phosphorylation status); nucleus (depending on phosphorylation status)
Source tissue: MCF-7 cell
Cloning: full-length HDAC1 with COOH-terminal His tag is expressed using baculovirus expression system; full-length HDAC2 with COOH-terminal His tag is expressed using baculovirus expression system; full-length HDAC3 with COOH-terminal His tag is expressed using baculovirus expression system; full-length HDAC4 with COOH-terminal His tag is expressed using baculovirus expression system; full-length HDAC8 with COOH-terminal His tag is expressed using baculovirus expression system
Names used: class II histone deacetylase; HDAC1; HDAC2; HDAC3; HDAC4; HDAC8; histone deacetylase

Ray, S.; Lee, C.; Hou, T.; Boldogh, I.; Brasier, A.R. Requirement of histone deacetylase1 (HDAC1) in signal transducer and activator of transcription 3 (STAT3) nucleocytoplasmic distribution (2008), Nucleic Acids Res., 36, 4510-4520.
Organisms: Homo sapiens
Protein: HDAC1 (Q13547)
Inhibitors (-): HDAC1 siRNA
Source tissue: HCT-116 cell; Hep-G2 cell; THP-1 cell
Cloning: FLAG-tagged HDAC1 deletion mutants, aa 1-482, 1-140 and 141-482, are constructed in pcDNA3 FLAG expression plasmid
Names used: HDAC1; histone deacetylase1

Bowers, A.A.; West, N.; Newkirk, T.L.; Troutman-Youngman, A.E.; Schreiber, S.L.; Wiest, O.; Bradner, J.E.; Williams, R.M. Synthesis and histone deacetylase inhibitory activity of largazole analogs: alteration of the zinc-binding domain and macrocyclic scaffold (2009), Org. Lett., 11, 1301-1304.
Organisms: Homo sapiens
Protein: HDAC1 (Q13547), HDAC2 (Q92769), HDAC6 (Q9UBN7)
Metals and ions: Zn2+
Inhibitors (-): (3S,15R,20aS)-15-methyl-3-[(1E)-4-sulfanylbut-1-en-1-yl]-3,4,6,7,14,15,18,19,20,20a-decahydro-1H,5H,16H-11,8:15,12-di(azeno)pyrrolo[2,1-c][1,8,12,4,15]oxadithiadiazacyclooctadecine-1,5,16-trione; (4E)-N-(2-aminophenyl)-5-[(5R,8S,11S)-5-methyl-8-(1-methylethyl)-6,9,13-trioxo-10-oxa-3,17-dithia-7,14,19,20-tetraazatricyclo[14.2.1.1-2,5]icosa-1(18),2(20),16(19)-trien-11-yl]pent-4-enamide; (4Z)-6-[(5R,8S,11R)-5-methyl-8-(1-methylethyl)-6,9,13-trioxo-10-oxa-3,17-dithia-7,14,19,20-tetraazatricyclo[14.2.1.1-2,5]icosa-1(18),2(20),16(19)-trien-11-yl]hex-4-enoic acid; (5E)-N-(2-aminophenyl)-6-[(5R,8S,11S)-5-methyl-8-(1-methylethyl)-6,9,13-trioxo-10-oxa-3,17-dithia-7,14,19,20-tetraazatricyclo[14.2.1.1-2,5]icosa-1(18),2(20),16(19)-trien-11-yl]hex-5-enamide; (5R,8S,11S)-5-methyl-8-(1-methylethyl)-11-[(1E)-4-sulfanylbut-1-en-1-yl]-10-oxa-3,17-dithia-7,14,19,20-tetraazatricyclo[14.2.1.1-2,5]icosa-1(18),2(20),16(19)-triene-6,9,13-trione; (5R,8S,11S)-5-methyl-8-(1-methylethyl)-11-[(1E)-4-sulfanylbut-1-en-1-yl]-10-oxa-3-thia-7,14,20,21-tetraazatricyclo[14.3.1.1-2,5]henicosa-1(20),2(21),16,18-tetraene-6,9,13-trione; (5R,8S,11S)-8-(1-methylethyl)-11-[(1E)-4-sulfanylbut-1-en-1-yl]-10-oxa-3,17-dithia-7,14,19,20-tetraazatricyclo[14.2.1.1-2,5]icosa-1(18),2(20),16(19)-triene-6,9,13-trione; (5S,8R,11R)-5-methyl-8-(1-methylethyl)-11-[(1E)-4-sulfanylbut-1-en-1-yl]-10-oxa-3,17-dithia-7,14,19,20-tetraazatricyclo[14.2.1.1-2,5]icosa-1(18),2(20),16(19)-triene-6,9,13-trione; (5S,8S,11S,5'S,8'S,11'S)-11,11'-[disulfanediyldi(1E)but-1-ene-4,1-diyl]bis[5-methyl-8-(1-methylethyl)-3,10,17-trioxa-7,14,19,20-tetraazatricyclo[14.2.1.1-2,5]icosa-1(18),2(20),16(19)-triene-6,9,13-trione]; (8S,11S)-8-(1-methylethyl)-11-[(1E)-4-sulfanylbut-1-en-1-yl]-10-oxa-3,17-dithia-7,14,19,20-tetraazatricyclo[14.2.1.1-2,5]icosa-1(18),2(20),4,16(19)-tetraene-6,9,13-trione; largazole (FK228; FK228; FK228; FK228); MS-275; N-[(2E)-3-[(5R,8S,11S)-5-methyl-8-(1-methylethyl)-6,9,13-trioxo-10-oxa-3,17-dithia-7,14,19,20-tetraazatricyclo[14.2.1.1-2,5]icosa-1(18),2(20),16(19)-trien-11-yl]prop-2-en-1-yl]-2-sulfanylacetamide; N-[(3E)-4-[(5R,8S,11S)-5-methyl-8-(1-methylethyl)-6,9,13-trioxo-10-oxa-3,17-dithia-7,14,19,20-tetraazatricyclo[14.2.1.1-2,5]icosa-1(18),2(20),16(19)-trien-11-yl]but-3-en-1-yl]-2-sulfanylacetamide; suberoylanilide hydroxamic acid
IC50: 0.00000032 mM for (5R,8S,11S)-5-methyl-8-(1-methylethyl)-11-[(1E)-4-sulfanylbut-1-en-1-yl]-10-oxa-3-thia-7,14,20,21-tetraazatricyclo[14.3.1.1-2,5]henicosa-1(20),2(21),16,18-tetraene-6,9,13-trione; 0.00000069 mM for (5S,8S,11S,5'S,8'S,11'S)-11,11'-[disulfanediyldi(1E)but-1-ene-4,1-diyl]bis[5-methyl-8-(1-methylethyl)-3,10,17-trioxa-7,14,19,20-tetraazatricyclo[14.2.1.1-2,5]icosa-1(18),2(20),16(19)-triene-6,9,13-trione]; 0.00000086 mM for (5R,8S,11S)-5-methyl-8-(1-methylethyl)-11-[(1E)-4-sulfanylbut-1-en-1-yl]-10-oxa-3-thia-7,14,20,21-tetraazatricyclo[14.3.1.1-2,5]henicosa-1(20),2(21),16,18-tetraene-6,9,13-trione; 0.0000011 mM for (5R,8S,11S)-5-methyl-8-(1-methylethyl)-11-[(1E)-4-sulfanylbut-1-en-1-yl]-10-oxa-3-thia-7,14,20,21-tetraazatricyclo[14.3.1.1-2,5]henicosa-1(20),2(21),16,18-tetraene-6,9,13-trione; 0.0000012 mM for (5R,8S,11S)-5-methyl-8-(1-methylethyl)-11-[(1E)-4-sulfanylbut-1-en-1-yl]-10-oxa-3,17-dithia-7,14,19,20-tetraazatricyclo[14.2.1.1-2,5]icosa-1(18),2(20),16(19)-triene-6,9,13-trione; 0.0000015 mM for (5S,8S,11S,5'S,8'S,11'S)-11,11'-[disulfanediyldi(1E)but-1-ene-4,1-diyl]bis[5-methyl-8-(1-methylethyl)-3,10,17-trioxa-7,14,19,20-tetraazatricyclo[14.2.1.1-2,5]icosa-1(18),2(20),16(19)-triene-6,9,13-trione]; 0.0000017 mM for (5S,8S,11S,5'S,8'S,11'S)-11,11'-[disulfanediyldi(1E)but-1-ene-4,1-diyl]bis[5-methyl-8-(1-methylethyl)-3,10,17-trioxa-7,14,19,20-tetraazatricyclo[14.2.1.1-2,5]icosa-1(18),2(20),16(19)-triene-6,9,13-trione]; 0.0000019 mM for (5R,8S,11S)-8-(1-methylethyl)-11-[(1E)-4-sulfanylbut-1-en-1-yl]-10-oxa-3,17-dithia-7,14,19,20-tetraazatricyclo[14.2.1.1-2,5]icosa-1(18),2(20),16(19)-triene-6,9,13-trione; 0.0000034 mM for (5R,8S,11S)-5-methyl-8-(1-methylethyl)-11-[(1E)-4-sulfanylbut-1-en-1-yl]-10-oxa-3,17-dithia-7,14,19,20-tetraazatricyclo[14.2.1.1-2,5]icosa-1(18),2(20),16(19)-triene-6,9,13-trione; 0.0000035 mM for (5R,8S,11S)-5-methyl-8-(1-methylethyl)-11-[(1E)-4-sulfanylbut-1-en-1-yl]-10-oxa-3,17-dithia-7,14,19,20-tetraazatricyclo[14.2.1.1-2,5]icosa-1(18),2(20),16(19)-triene-6,9,13-trione; 0.0000038 mM for (5R,8S,11S)-8-(1-methylethyl)-11-[(1E)-4-sulfanylbut-1-en-1-yl]-10-oxa-3,17-dithia-7,14,19,20-tetraazatricyclo[14.2.1.1-2,5]icosa-1(18),2(20),16(19)-triene-6,9,13-trione; 0.0000048 mM for (5R,8S,11S)-8-(1-methylethyl)-11-[(1E)-4-sulfanylbut-1-en-1-yl]-10-oxa-3,17-dithia-7,14,19,20-tetraazatricyclo[14.2.1.1-2,5]icosa-1(18),2(20),16(19)-triene-6,9,13-trione; 0.00001 mM for suberoylanilide hydroxamic acid; 0.000013 mM for suberoylanilide hydroxamic acid; 0.000017 mM for suberoylanilide hydroxamic acid; 0.000026 mM for suberoylanilide hydroxamic acid; 0.000029 mM for (5R,8S,11S)-5-methyl-8-(1-methylethyl)-11-[(1E)-4-sulfanylbut-1-en-1-yl]-10-oxa-3-thia-7,14,20,21-tetraazatricyclo[14.3.1.1-2,5]henicosa-1(20),2(21),16,18-tetraene-6,9,13-trione; 0.000045 mM for MS-275; 0.000045 mM for (5S,8S,11S,5'S,8'S,11'S)-11,11'-[disulfanediyldi(1E)but-1-ene-4,1-diyl]bis[5-methyl-8-(1-methylethyl)-3,10,17-trioxa-7,14,19,20-tetraazatricyclo[14.2.1.1-2,5]icosa-1(18),2(20),16(19)-triene-6,9,13-trione]; 0.000049 mM for (5R,8S,11S)-5-methyl-8-(1-methylethyl)-11-[(1E)-4-sulfanylbut-1-en-1-yl]-10-oxa-3,17-dithia-7,14,19,20-tetraazatricyclo[14.2.1.1-2,5]icosa-1(18),2(20),16(19)-triene-6,9,13-trione; 0.000077 mM for (8S,11S)-8-(1-methylethyl)-11-[(1E)-4-sulfanylbut-1-en-1-yl]-10-oxa-3,17-dithia-7,14,19,20-tetraazatricyclo[14.2.1.1-2,5]icosa-1(18),2(20),4,16(19)-tetraene-6,9,13-trione; 0.000085 mM for (8S,11S)-8-(1-methylethyl)-11-[(1E)-4-sulfanylbut-1-en-1-yl]-10-oxa-3,17-dithia-7,14,19,20-tetraazatricyclo[14.2.1.1-2,5]icosa-1(18),2(20),4,16(19)-tetraene-6,9,13-trione; 0.00011 mM for (3S,15R,20aS)-15-methyl-3-[(1E)-4-sulfanylbut-1-en-1-yl]-3,4,6,7,14,15,18,19,20,20a-decahydro-1H,5H,16H-11,8:15,12-di(azeno)pyrrolo[2,1-c][1,8,12,4,15]oxadithiadiazacyclooctadecine-1,5,16-trione; 0.00012 mM for (8S,11S)-8-(1-methylethyl)-11-[(1E)-4-sulfanylbut-1-en-1-yl]-10-oxa-3,17-dithia-7,14,19,20-tetraazatricyclo[14.2.1.1-2,5]icosa-1(18),2(20),4,16(19)-tetraene-6,9,13-trione
IC50: 0.00013 mM for MS-275; 0.00013 mM for (5R,8S,11S)-8-(1-methylethyl)-11-[(1E)-4-sulfanylbut-1-en-1-yl]-10-oxa-3,17-dithia-7,14,19,20-tetraazatricyclo[14.2.1.1-2,5]icosa-1(18),2(20),16(19)-triene-6,9,13-trione; 0.00017 mM for MS-275; 0.00024 mM for N-[(3E)-4-[(5R,8S,11S)-5-methyl-8-(1-methylethyl)-6,9,13-trioxo-10-oxa-3,17-dithia-7,14,19,20-tetraazatricyclo[14.2.1.1-2,5]icosa-1(18),2(20),16(19)-trien-11-yl]but-3-en-1-yl]-2-sulfanylacetamide; 0.00027 mM for (4E)-N-(2-aminophenyl)-5-[(5R,8S,11S)-5-methyl-8-(1-methylethyl)-6,9,13-trioxo-10-oxa-3,17-dithia-7,14,19,20-tetraazatricyclo[14.2.1.1-2,5]icosa-1(18),2(20),16(19)-trien-11-yl]pent-4-enamide; 0.00058 mM for (3S,15R,20aS)-15-methyl-3-[(1E)-4-sulfanylbut-1-en-1-yl]-3,4,6,7,14,15,18,19,20,20a-decahydro-1H,5H,16H-11,8:15,12-di(azeno)pyrrolo[2,1-c][1,8,12,4,15]oxadithiadiazacyclooctadecine-1,5,16-trione; 0.00067 mM for N-[(2E)-3-[(5R,8S,11S)-5-methyl-8-(1-methylethyl)-6,9,13-trioxo-10-oxa-3,17-dithia-7,14,19,20-tetraazatricyclo[14.2.1.1-2,5]icosa-1(18),2(20),16(19)-trien-11-yl]prop-2-en-1-yl]-2-sulfanylacetamide; 0.0007 mM for N-[(2E)-3-[(5R,8S,11S)-5-methyl-8-(1-methylethyl)-6,9,13-trioxo-10-oxa-3,17-dithia-7,14,19,20-tetraazatricyclo[14.2.1.1-2,5]icosa-1(18),2(20),16(19)-trien-11-yl]prop-2-en-1-yl]-2-sulfanylacetamide; 0.0008 mM for (3S,15R,20aS)-15-methyl-3-[(1E)-4-sulfanylbut-1-en-1-yl]-3,4,6,7,14,15,18,19,20,20a-decahydro-1H,5H,16H-11,8:15,12-di(azeno)pyrrolo[2,1-c][1,8,12,4,15]oxadithiadiazacyclooctadecine-1,5,16-trione; 0.00096 mM for N-[(2E)-3-[(5R,8S,11S)-5-methyl-8-(1-methylethyl)-6,9,13-trioxo-10-oxa-3,17-dithia-7,14,19,20-tetraazatricyclo[14.2.1.1-2,5]icosa-1(18),2(20),16(19)-trien-11-yl]prop-2-en-1-yl]-2-sulfanylacetamide; 0.001 mM for N-[(3E)-4-[(5R,8S,11S)-5-methyl-8-(1-methylethyl)-6,9,13-trioxo-10-oxa-3,17-dithia-7,14,19,20-tetraazatricyclo[14.2.1.1-2,5]icosa-1(18),2(20),16(19)-trien-11-yl]but-3-en-1-yl]-2-sulfanylacetamide; 0.0012 mM for (5S,8R,11R)-5-methyl-8-(1-methylethyl)-11-[(1E)-4-sulfanylbut-1-en-1-yl]-10-oxa-3,17-dithia-7,14,19,20-tetraazatricyclo[14.2.1.1-2,5]icosa-1(18),2(20),16(19)-triene-6,9,13-trione; 0.0015 mM for N-[(3E)-4-[(5R,8S,11S)-5-methyl-8-(1-methylethyl)-6,9,13-trioxo-10-oxa-3,17-dithia-7,14,19,20-tetraazatricyclo[14.2.1.1-2,5]icosa-1(18),2(20),16(19)-trien-11-yl]but-3-en-1-yl]-2-sulfanylacetamide; 0.0016 mM for N-[(2E)-3-[(5R,8S,11S)-5-methyl-8-(1-methylethyl)-6,9,13-trioxo-10-oxa-3,17-dithia-7,14,19,20-tetraazatricyclo[14.2.1.1-2,5]icosa-1(18),2(20),16(19)-trien-11-yl]prop-2-en-1-yl]-2-sulfanylacetamide; 0.0019 mM for (5S,8R,11R)-5-methyl-8-(1-methylethyl)-11-[(1E)-4-sulfanylbut-1-en-1-yl]-10-oxa-3,17-dithia-7,14,19,20-tetraazatricyclo[14.2.1.1-2,5]icosa-1(18),2(20),16(19)-triene-6,9,13-trione; 0.0019 mM for N-[(3E)-4-[(5R,8S,11S)-5-methyl-8-(1-methylethyl)-6,9,13-trioxo-10-oxa-3,17-dithia-7,14,19,20-tetraazatricyclo[14.2.1.1-2,5]icosa-1(18),2(20),16(19)-trien-11-yl]but-3-en-1-yl]-2-sulfanylacetamide; 0.0022 mM for (5S,8R,11R)-5-methyl-8-(1-methylethyl)-11-[(1E)-4-sulfanylbut-1-en-1-yl]-10-oxa-3,17-dithia-7,14,19,20-tetraazatricyclo[14.2.1.1-2,5]icosa-1(18),2(20),16(19)-triene-6,9,13-trione; 0.0031 mM for (5S,8R,11R)-5-methyl-8-(1-methylethyl)-11-[(1E)-4-sulfanylbut-1-en-1-yl]-10-oxa-3,17-dithia-7,14,19,20-tetraazatricyclo[14.2.1.1-2,5]icosa-1(18),2(20),16(19)-triene-6,9,13-trione; 0.0041 mM for (4E)-N-(2-aminophenyl)-5-[(5R,8S,11S)-5-methyl-8-(1-methylethyl)-6,9,13-trioxo-10-oxa-3,17-dithia-7,14,19,20-tetraazatricyclo[14.2.1.1-2,5]icosa-1(18),2(20),16(19)-trien-11-yl]pent-4-enamide; 0.013 mM for (3S,15R,20aS)-15-methyl-3-[(1E)-4-sulfanylbut-1-en-1-yl]-3,4,6,7,14,15,18,19,20,20a-decahydro-1H,5H,16H-11,8:15,12-di(azeno)pyrrolo[2,1-c][1,8,12,4,15]oxadithiadiazacyclooctadecine-1,5,16-trione; 0.014 mM for (5E)-N-(2-aminophenyl)-6-[(5R,8S,11S)-5-methyl-8-(1-methylethyl)-6,9,13-trioxo-10-oxa-3,17-dithia-7,14,19,20-tetraazatricyclo[14.2.1.1-2,5]icosa-1(18),2(20),16(19)-trien-11-yl]hex-5-enamide; 0.023 mM for (5E)-N-(2-aminophenyl)-6-[(5R,8S,11S)-5-methyl-8-(1-methylethyl)-6,9,13-trioxo-10-oxa-3,17-dithia-7,14,19,20-tetraazatricyclo[14.2.1.1-2,5]icosa-1(18),2(20),16(19)-trien-11-yl]hex-5-enamide
IC50: 0.029 mM for (5E)-N-(2-aminophenyl)-6-[(5R,8S,11S)-5-methyl-8-(1-methylethyl)-6,9,13-trioxo-10-oxa-3,17-dithia-7,14,19,20-tetraazatricyclo[14.2.1.1-2,5]icosa-1(18),2(20),16(19)-trien-11-yl]hex-5-enamide; 0.03 mM for MS-275 (larger than 0.030); 0.03 mM for (4E)-N-(2-aminophenyl)-5-[(5R,8S,11S)-5-methyl-8-(1-methylethyl)-6,9,13-trioxo-10-oxa-3,17-dithia-7,14,19,20-tetraazatricyclo[14.2.1.1-2,5]icosa-1(18),2(20),16(19)-trien-11-yl]pent-4-enamide (larger than 0.030); 0.03 mM for (4Z)-6-[(5R,8S,11R)-5-methyl-8-(1-methylethyl)-6,9,13-trioxo-10-oxa-3,17-dithia-7,14,19,20-tetraazatricyclo[14.2.1.1-2,5]icosa-1(18),2(20),16(19)-trien-11-yl]hex-4-enoic acid (larger than 0.030); 0.03 mM for (5E)-N-(2-aminophenyl)-6-[(5R,8S,11S)-5-methyl-8-(1-methylethyl)-6,9,13-trioxo-10-oxa-3,17-dithia-7,14,19,20-tetraazatricyclo[14.2.1.1-2,5]icosa-1(18),2(20),16(19)-trien-11-yl]hex-5-enamide (larger than 0.030); 0.03 mM for (8S,11S)-8-(1-methylethyl)-11-[(1E)-4-sulfanylbut-1-en-1-yl]-10-oxa-3,17-dithia-7,14,19,20-tetraazatricyclo[14.2.1.1-2,5]icosa-1(18),2(20),4,16(19)-tetraene-6,9,13-trione (larger than 0.030)
Application: medicine (HDACs are the most relevant, tractible cancer targets)
Names used: HDAC1; HDAC2; HDAC3; HDAC6; histone deacetylase 1; histone deacetylase 2; histone deacetylase 3; histone deacetylase 6

Ishii, S.; Kurasawa, Y.; Wong, J.; Yu-Lee, L.Y. Histone deacetylase 3 localizes to the mitotic spindle and is required for kinetochore-microtubule attachment (2008), Proc. Natl. Acad. Sci. USA, 105, 4179-4184.
Organisms: Homo sapiens
Inhibitors (-): trichostatin A
Localisation: nucleus; spindle (mitotic spindle)
Source tissue: HEK-293T cell; HeLa cell
Variants: Y298H (deacetylase-dead mutant)
Names used: HDAC3; histone deacetylase 3

Zhou, J.; Vos, C.C.; Gjyrezi, A.; Yoshida, M.; Khuri, F.R.; Tamanoi, F.; Giannakakou, P. The protein farnesyltransferase regulates HDAC6 activity in a microtubule-dependent manner (2009), J. Biol. Chem., 284, 9648-9655.
Organisms: Homo sapiens
Function: physiological function (regulator of cellular pathways like response to stress, protein folding, microtubule stability and cell migration)
Source tissue: A-549 cell; HEK-293 cell; MCF-7 cell
Variants: complex of HDAC6-microtubule directly bind to alpha subunit of FTase
Names used: cytoplasmic deacetylase; HDAC6

Kawabata, T.; Nishida, K.; Takasugi, K.; Ogawa, H.; Sada, K.; Kadota, Y.; Inagaki, J.; Hirohata, S.; Ninomiya, Y.; Makino, H. Increased activity and expression of histone deacetylase 1 in relation to tumor necrosis factor-alpha in synovial tissue of rheumatoid arthritis (2010), Arthritis Res. Ther., 12, R133.
Organisms: Homo sapiens
Inhibitors (-): trichostatin A
Expression: up-regulated (nuclear HDAC activity is significantly higher in rheumatoid arthritis than in osteoarthritis and normal controls. The mRNA expression of HDAC1 in rheumatoid arthritis synovial tissue is higher than in osteoarthritis and normal controls, and shows positive correlation with tumor necrosis factor-alpha mRNA expression. Stimulation with tumor necrosis factor-alpha (10 ng/ml) significantly increases the nuclear HDAC activity and HDAC1 mRNA expression at 24 h and HDAC1 protein expression at 48 h in synovial fibroblasts from rheumatoid arthritis)
Localisation: nucleus
Source tissue: synovial tissue
Names used: HDAC; histone deacetylase 1

Hu, Y.; Qin, F.; Huang, L.; Sun, Q.; Li, C.; Zhao, Y.; Zhou, D.X. Rice histone deacetylase genes display specific expression patterns and developmental functions (2009), Biochem. Biophys. Res. Commun., 388, 266-271.
Organisms: Oryza sativa Indica Group, Oryza sativa Japonica Group
Protein: variety Minghui63 [Oryza sativa Indica Group]; HDAC10 (Q2QWU2), HDAC1 (Q5VP94), HDAC2 (Q6YV04) (HDAC10 (Q2QWU2): variety Zhonghua11; HDAC1 (Q5VP94): variety Zhonghua11; HDAC2 (Q6YV04): variety Zhonghua11) [Oryza sativa Japonica Group]
Natural substrates and products: N-acetyl-lysine-histone H4 + H2O -> acetate + histone H4 [Oryza sativa Japonica Group, Oryza sativa Indica Group]
Inhibitors (-): trichostatin-A (specific HDAC inhibitor) [Oryza sativa Indica Group]; trichostatin-A (specific HDAC inhibitor; specific HDAC inhibitor; specific HDAC inhibitor) [Oryza sativa Japonica Group]
Function: malfunction (down-regulation of HDAC gene HDA710 induces a semi-dwarf phenotype, down-regulation of HDAC gene HDA704 affects plant height and flag leaf development) [Oryza sativa Japonica Group, Oryza sativa Indica Group]; physiological function (the HDAC gene HDA703 is involved in histone H4 acetylation in rice, HDAC gene HDA703 has a function during plant reproductive development and seed morphology, HDA702/HDAC1 and HDA710 play a similar but important role in root and vegetative growth) [Oryza sativa Japonica Group, Oryza sativa Indica Group]
Source tissue: callus [Oryza sativa Japonica Group, Oryza sativa Indica Group]; endosperm [Oryza sativa Japonica Group, Oryza sativa Indica Group]; leaf [Oryza sativa Japonica Group, Oryza sativa Indica Group]; seed [Oryza sativa Japonica Group, Oryza sativa Indica Group]; seedling [Oryza sativa Japonica Group, Oryza sativa Indica Group]; shoot [Oryza sativa Japonica Group, Oryza sativa Indica Group]; stamen [Oryza sativa Japonica Group, Oryza sativa Indica Group]
Names used: HDAC [Oryza sativa Japonica Group, Oryza sativa Indica Group]; HDAC1 [Oryza sativa Japonica Group]; HDAC10 [Oryza sativa Japonica Group]; HDAC2 [Oryza sativa Japonica Group]; HDAC3 [Oryza sativa Japonica Group]; HDAC6 [Oryza sativa Japonica Group]

Zhuang, Y.; Nguyen, H.T.; Lasky, J.A.; Cao, S.; Li, C.; Hu, J.; Guo, X.; Burow, M.E.; Shan, B. Requirement of a novel splicing variant of human histone deacetylase 6 for TGF-beta1-mediated gene activation (2010), Biochem. Biophys. Res. Commun., 392, 608-613.
Organisms: Homo sapiens
Natural substrates and products: alpha-tubulin + H2O -> ? (splicing variant HDAC6p114 is intact in its deacetylase activity against a-tubulin)
Function: physiological function (HDAC6 mediates TGF-beta1-induced epithelial-mesenchymal transition in A-549 cells. Splicing variant HDAC6p114 is required for TGF-beta1-activated gene expression associated with epithelial-mesenchymal transition in A-549 cells)
Localisation: cytoplasm
Source tissue: A-549 cell
Molecular weight: 114000 Da (truncated isoform of the HDAC6p114 protein, SDS-PAGE); 131000 Da (HDAC6p131, major isoform of histone deacetlyase 6, SDS-PAGE)
Names used: HDAC6; HDAC6p114 (splicing variant of histone deacetylase 6 lacking the first 152 amino acids from N-terminus in the major isoform HDAC6p131 protein); HDAC6p131 (major isoform of histone deacetylase 6); histone deacetylase 6

Chetan, B.; Bunha, M.; Jagrat, M.; Sinha, B.N.; Saiko, P.; Graser, G.; Szekeres, T.; Raman, G.; Rajendran, P.; Moorthy, D.; Basu, A.; Jayaprakash, V. Design, synthesis and anticancer activity of piperazine hydroxamates and their histone deacetylase (HDAC) inhibitory activity (2010), Bioorg. Med. Chem. Lett., 20, 3906-3910.
Organisms: Homo sapiens
Protein: HDAC8 (Q9BY41)
Inhibitors (-): (2E)-3-[4-([[2-(3a,7a-dihydro-1H-indol-3-yl)ethyl](2-hydroxyethyl)amino]methyl)phenyl]-N-hydroxyprop-2-enamide; 4-[[(2E)-2-(2-chlorobenzylidene)hydrazinyl]carbonothioyl]-N-hydroxypiperazine-1-carboxamide; 4-[[(2E)-2-(4-chlorobenzylidene)hydrazinyl]carbonothioyl]-N-hydroxypiperazine-1-carboxamide (inactivates HDAC8 preferentially over HDAC1); 4-[[(2E)-2-(anthracen-9-ylmethylidene)hydrazinyl]carbonothioyl]-N-hydroxypiperazine-1-carboxamide; MS-275; N-hydroxy-4-[[(2E)-2-(2-hydroxybenzylidene)hydrazinyl]carbonothioyl]piperazine-1-carboxamide (inactivates HDAC8 preferentially over HDAC1); N-hydroxy-4-[[(2E)-2-(4-methylbenzylidene)hydrazinyl]carbonothioyl]piperazine-1-carboxamide; N-hydroxy-4-[[(2Z)-2-(2-oxo-1,2-dihydro-3H-indol-3-ylidene)hydrazinyl]carbonothioyl]piperazine-1-carboxamide; NVP-LAQ824; suberoyl anilide hydroxamic acid
IC50: 0.000045 mM for (2E)-3-[4-([[2-(3a,7a-dihydro-1H-indol-3-yl)ethyl](2-hydroxyethyl)amino]methyl)phenyl]-N-hydroxyprop-2-enamide (pH and temperature not specified in the publication); 0.03367 mM for N-hydroxy-4-[[(2E)-2-(2-hydroxybenzylidene)hydrazinyl]carbonothioyl]piperazine-1-carboxamide (pH and temperature not specified in the publication); 0.04316 mM for 4-[[(2E)-2-(4-chlorobenzylidene)hydrazinyl]carbonothioyl]-N-hydroxypiperazine-1-carboxamide (pH and temperature not specified in the publication)
Source tissue: HCT-116 cell; NCI-H460 cell; U-251 cell
Names used: HDAC8

Bora-Tatar, G.; Dayangac-Erden, D.; Demir, A.S.; Dalkara, S.; Yelekci, K.; Erdem-Yurter, H. Molecular modifications on carboxylic acid derivatives as potent histone deacetylase inhibitors: Activity and docking studies (2009), Bioorg. Med. Chem., 17, 5219-5228.
Organisms: Homo sapiens
Protein: HDAC8 (Q9BY41)
Substrates and products: tert-butyloxycarbonyl-L-Lys(acetyl)-7-amido-4-methylcoumarin + H2O -> tert-butyloxycarbonyl-L-Lys-7-amido-4-methylcoumarin + acetate
Inhibitors (-): 2,3-dihydrobenzoic acid (98% residual activity at 0.5 mM); 2-hydroxybutyric acid (96% residual activity at 0.5 mM); 3,4-Dihydroxyphenyl acetic acid (90% residual activity at 0.5 mM); 3-hydroxycinnamic acid (96% residual activity at 0.5 mM); 8-hydroxyquinoline (85% residual activity at 0.5 mM); Baclofen (98% residual activity at 0.5 mM); Butyric acid; caffeic acid (80% residual activity at 0.5 mM); chlorogenic acid (highly potent HDAC inhibitor, 40% residual activity at 0.5 mM); Cinnamic acid (95% residual activity at 0.5 mM); curcumin (highly potent HDAC inhibitor, 52% residual activity at 0.5 mM); D-(-)-quinic acid (96% residual activity at 0.5 mM); dihydrocaffeic acid (86% residual activity at 0.5 mM); ferulic acid (80% residual activity at 0.5 mM); gamma-aminobutyric acid; indol-2-carboxylic acid (97% residual activity at 0.5 mM); isobutyric acid (80% residual activity at 0.5 mM); Mandelic acid (85% residual activity at 0.5 mM); HDAC is not inhibited by isovaleric acid, L-valine, sodium lactate, succinic acid, citric acid, benzylic acid, hippuric acid, antranilic acid (2-aminobenzoic acid), alpha-hydroxyacetonaphthone, and kojic acid; phenyl butyric acid; phenylbutyric acid; propionic acid (80% residual activity at 0.5 mM); salicylic acid (92% residual activity at 0.5 mM); sodium butyrate; sodium phenylbutyrate; sorbic acid (91% residual activity at 0.5 mM); suberoyl anilide hydroxamic acid; tartaric acid (90% residual activity at 0.5 mM); trichostatin A; Valeric acid (83% residual activity at 0.5 mM); Valproic acid
Ki: 0.00000821 mM for Cinnamic acid (pH and temperature not specified in the publication); 0.000135 mM for chlorogenic acid (pH and temperature not specified in the publication); 0.000504 mM for trichostatin A (pH and temperature not specified in the publication); 0.000539 mM for curcumin (pH and temperature not specified in the publication); 0.00247 mM for suberoyl anilide hydroxamic acid (pH and temperature not specified in the publication); 0.0028 mM for phenyl butyric acid (pH and temperature not specified in the publication); 0.00634 mM for sodium phenylbutyrate (pH and temperature not specified in the publication); 0.00819 mM for gamma-aminobutyric acid (pH and temperature not specified in the publication); 0.01084 mM for caffeic acid (pH and temperature not specified in the publication); 0.136 mM for Butyric acid (pH and temperature not specified in the publication); 0.365 mM for sodium butyrate (pH and temperature not specified in the publication); 0.564 mM for Valproic acid (pH and temperature not specified in the publication)
IC50: 0.115 mM for curcumin (pH and temperature not specified in the publication); 0.375 mM for chlorogenic acid (pH and temperature not specified in the publication); 2.54 mM for caffeic acid (pH and temperature not specified in the publication)
Localisation: nucleus
Source tissue: HeLa cell
Names used: HDAC8